AsmA protein
KEGG ortholog K07289
Symbol: asmA

[Functional classification]
  KEGG Orthology (KO) > Not Included in Pathway or Brite > Unclassified: signaling and cellular processes > Structural proteins

[Genes in model organisms]
  Escherichia coli K-12 MG1655: asmA
  Pseudomonas aeruginosa PAO1: PA5146

[Cross-references]
  COG: COG2982
